# NrtR regulon

Organism: Acinetobacter baumannii AB0057
Source: RegPrecise 3
Regulator type: Transcription factor
Regulation mode: repressor
Size: 3 genes in 1 operons
Method: comparative genomics reconstruction; positions are relative to the first gene's start codon

Regulated operons:
- prs-nadV-nrtR. Site: ATAGTGGCTTTGTGCCACTAT at -58 (score 5.8). Genes: prs (AB57_2115): Ribose-phosphate pyrophosphokinase (EC 2.7.6.1); nadV (AB57_2114): Nicotinamide phosphoribosyltransferase (EC 2.4.2.12); nrtR (AB57_2113): Nudix-related transcriptional regulator NrtR.

Biological process: NAD biosynthesis
Effector: Adenosine diphosphate ribose
Regulator family: NrtR
Regulator locus tag: AB57_2113
Regulog: NrtR - Moraxellaceae
